Apoa2 (MGI:MGI:88050)
Organism: Mus musculus
Type: Gene Ontology causal activity model

Annotated activities:
- Apoa2 has high-density lipoprotein particle binding [mutant phenotype: PMID 14729860]
- Apoa2 acts causally upstream of or within cholesterol homeostasis [mutant phenotype: PMID 10357838]
- Apoa2 acts causally upstream of or within lipid transport [mutant phenotype: PMID 14729860]
- Apoa2 acts causally upstream of or within lipoprotein metabolic process (occurs in plasma) [direct assay: PMID 9150245]
- Apoa2 acts causally upstream of or within cholesterol metabolic process [mutant phenotype: PMID 8647961]
- Apoa2 acts causally upstream of or within negative regulation of lipase activity [mutant phenotype: PMID 10357838]
- Apoa2 acts causally upstream of or within lipoprotein metabolic process [direct assay: PMID 7837794]
- Apoa2 acts causally upstream of or within regulation of intestinal cholesterol absorption [mutant phenotype: PMID 8962133]
Other statements:
- Apoa2 (located in extracellular region) [direct assay: PMID 1596514]